Drug: Ciprofloxacin hydrochloride and hydrocortisone
KEGG drug D11582
Also called: Cipro hc (TN)

[Properties]
* Component: Ciprofloxacin hydrochloride, Hydrocortisone

[Efficacy]
* Antibacterial, Anti-inflammatory

[Classification]
* Anatomical Therapeutic Chemical (ATC) classification > D DERMATOLOGICALS > D07 CORTICOSTEROIDS, DERMATOLOGICAL PREPARATIONS > D07C CORTICOSTEROIDS, COMBINATIONS WITH ANTIBIOTICS > D07CA Corticosteroids, weak, combinations with antibiotics > D07CA01 Hydrocortisone and antibiotics
* USP drug classification > Otic Agents > Otic Agents, Combinations > Ciprofloxacin/ Hydrocortisone
* Antimicrobials > Antibacterials > Nucleic acid synthesis inhibitor > Fluoroquinolone

[Comment]
* Treatment of acute otitis externa
* ATC code: D07CA01
* Product: D11582<US>

[Cross-references]
* PubChem: 384585557
